Organism: Arabidopsis thaliana
Source: PlantGSEA

Genes (30):
ADG1 ALDH3I1 ALMT6 APL1 APL2 APL3 APS2 ARI10 AT1G76570 CAB2 FZL GLU1 LHCA1 Lhca6 LHCB2.1 LHCB2.3 LHCB4.1 LHCB4.2 LHCB5 NDT1 PLA2-BETA RBCS1A RBCS1B RBCS2B RBCS3B
RBK1 SHP1 STOMAGEN TRN1 TRN2

Gene list: LEAF_MESOPHYLL
PO:0005645 leaf mesophyll
Authors: TAIR workers
Collection: PO
